# DPT
Organism: Homo sapiens
Identifier: Q07507
Protein name: Dermatopontin

Regulation collected from pathway and interaction resources:
- AR (Androgen receptor) regulates transcription of DPT [HTRIdb; PMID 20610535]
- Small molecules without a cited paper, each acts on DPT: 10113978, 118023034, 216239, 5329102, 71584930, 86267612 [CancerDrugsDB]
- Binding partners, no direction known: BAG6 [HPRD, SPIKE; PMID 16169070, 16713569]

Intercellular roles and location: ecm, extracellular, intracellular, secreted